SME1 (SGD:S000005685)
Organism: Saccharomyces cerevisiae S288C
Type: Gene Ontology causal activity model

Annotated activities:
- SME1 acts in mRNA splicing, via spliceosome [mutant phenotype: PMID 8918241]
- SME1 has splicing factor binding; input SMX3 [physical interaction: PMID 9528767]
Other statements:
- SME1 (part of U1 snRNP) [direct assay: PMID 9630245]
- SME1 (part of U2-type prespliceosome) [direct assay: PMID 16618970]
- SME1 (part of U4/U6 x U5 tri-snRNP complex) [direct assay: PMID 10449419]
- SME1 (part of U5 snRNP) [direct assay: PMID 11720285]